Relations of Homo sapiens PATZ1 in Comparative Toxicogenomics Database, through Pathway Commons
Gene-to-gene relations here were derived automatically, often by joining two papers through a shared chemical. They need not mean that one gene acts on the other.

PATZ1 has its expression controlled by NOG [PMID 27188386].
PATZ1 is affected by 2-palmitoylglycerol [PMID 37199045]; CGP 52608 [PMID 28238834]; Copper [PMID 20971185]; FR900359 [PMID 37730182]; arsenite(3-) [PMID 23974009]; asbestos [PMID 17297452]; benzo[a]pyrene [PMID 27901495]; bisphenol A [PMID 20678512]; bortezomib [PMID 20977926]; butanal [PMID 26079696]; cadmium atom [PMID 23369406]; caffeine [PMID 35688186]; copper(II) sulfate [PMID 19549813]; dorsomorphin [PMID 27188386]; doxorubicin [PMID 29803840]; entinostat [PMID 27188386]; folic acid [PMID 21867686, 25629700]; methotrexate [PMID 24449571]; methylmercury chloride [PMID 28001369]; progesterone [PMID 18037150]; quercitrin [PMID 25193878]; trichostatin A [PMID 24935251, 26272509, 27188386, 28542535]; valproic acid [PMID 17292431, 20546886, 22083351, 23179753, 24935251, 25192806 and 4 more]; vorinostat [PMID 27188386].
PATZ1 is in a complex with RORA.